A drug

Properties:
- Formula: C28H36N4O2S. HCl
- Exact mass: 528.2326
- Mol weight: 529.14

Efficacy:
- Antipsychotic, Serotonin receptor antagonist, Dopamine D2 receptor antagonist

Diseases:
- Schizophrenia
- Bipolar I disorder

Targets:
- DRD2
- HTR2A

Pathways of the targets:
- Neuroactive ligand-receptor interaction (hsa04080)
- Serotonergic synapse (hsa04726)
- Dopaminergic synapse (hsa04728)

Metabolism:
- Enzyme: CYP3A4

Class:
- Neuropsychiatric agent
- DG01483  5-HT1A-receptor agonist
- DG01472  Dopamine agonist
- DG01468  Dopamine D2-receptor agonist
- Metabolizing enzyme substrate
- DG01633  CYP3A/CYP3A4 substrate
- DG02913  CYP3A4 substrate

This drug is Lurasidone hydrochloride (JAN/USAN).
KEGG drug D04820
Also called: SM 13496; Latuda (TN)

Products:
- LURASIDONE HCL (Direct_rx), LURASIDONE HYDROCHLORIDE (A-S Medication Solutions), LURASIDONE HYDROCHLORIDE (A-S Medication Solutions), LURASIDONE HYDROCHLORIDE (A-S Medication Solutions), LURASIDONE HYDROCHLORIDE (Accord Healthcare), LURASIDONE HYDROCHLORIDE (Alembic Pharmaceuticals Limited), LURASIDONE HYDROCHLORIDE (Alembic Pharmaceuticals), LURASIDONE HYDROCHLORIDE (American Health Packaging), LURASIDONE HYDROCHLORIDE (Amneal Pharmaceuticals LLC), LURASIDONE HYDROCHLORIDE (Amneal Pharmaceuticals of New York LLC), LURASIDONE HYDROCHLORIDE (Ascend Laboratories), LURASIDONE HYDROCHLORIDE (Aurobindo Pharma Limited), LURASIDONE HYDROCHLORIDE (Camber Pharmaceuticals), LURASIDONE HYDROCHLORIDE (Cipla USA), LURASIDONE HYDROCHLORIDE (Coupler LLC), LURASIDONE HYDROCHLORIDE (Dr. Reddys Laboratories), LURASIDONE HYDROCHLORIDE (Dr. Reddys Laboratories), LURASIDONE HYDROCHLORIDE (Exelan Pharmaceuticals), LURASIDONE HYDROCHLORIDE (Golden State Medical Supply), LURASIDONE HYDROCHLORIDE (Golden State Medical Supply), LURASIDONE HYDROCHLORIDE (Heritage Pharma Labs Inc. d/b/a Avet Pharmaceuticals), LURASIDONE HYDROCHLORIDE (Lupin Pharmaceuticals), LURASIDONE HYDROCHLORIDE (MAJOR PHARMACEUTICALS), LURASIDONE HYDROCHLORIDE (Macleods Pharmaceuticals Limited), LURASIDONE HYDROCHLORIDE (Major Pharmaceuticals), LURASIDONE HYDROCHLORIDE (NorthStar RxLLC), LURASIDONE HYDROCHLORIDE (Novadoz Pharmaceuticals LLC), LURASIDONE HYDROCHLORIDE (Proficient Rx LP), LURASIDONE HYDROCHLORIDE (Proficient Rx LP), LURASIDONE HYDROCHLORIDE (REMEDYREPACK), LURASIDONE HYDROCHLORIDE (REMEDYREPACK), LURASIDONE HYDROCHLORIDE (REMEDYREPACK), LURASIDONE HYDROCHLORIDE (REMEDYREPACK), LURASIDONE HYDROCHLORIDE (Slate Run Pharmaceuticals), LURASIDONE HYDROCHLORIDE (Sun Pharmaceutical Industries), LURASIDONE HYDROCHLORIDE (Torrent Pharmaceuticals Limited), LURASIDONE HYDROCHLORIDE (Torrent Pharmaceuticals Limited), LURASIDONE HYDROCHLORIDE (Zydus Lifesciences Limited), LURASIDONE HYDROCHLORIDE (Zydus Pharmaceuticals USA)

Classification:
- Anatomical Therapeutic Chemical (ATC) classification > N NERVOUS SYSTEM > N05 PSYCHOLEPTICS > N05A ANTIPSYCHOTICS > N05AE Indole derivatives > N05AE05 Lurasidone
- USP drug classification > Antipsychotics > 2nd Generation/Atypical > Lurasidone
- USP drug classification > Bipolar Agents > Bipolar Agents, Other > Lurasidone
- Therapeutic category of drugs in Japan > 1  Agents affecting nervous system and sensory organs > 11  Agents affecting central nervous system > 117  Psychotropics > 1179  Others
- Drug groups > Neuropsychiatric agent > DG01483  5-HT1A-receptor agonist
- Drug groups > Neuropsychiatric agent > DG01472  Dopamine agonist > DG01468  Dopamine D2-receptor agonist
- Drug groups > Metabolizing enzyme substrate > DG01633  CYP3A/CYP3A4 substrate > DG02913  CYP3A4 substrate
- Target-based classification of drugs > G Protein-coupled receptors > Rhodopsin family > Dopamine > DRD2
- Target-based classification of drugs > G Protein-coupled receptors > Rhodopsin family > Serotonin > HTR2A
- New drug approvals in the USA [br08319.html] > New molecular entities and new therapeutic biological products
- New drug approvals in Europe [br08329.html] > European public assessment reports (EPAR) authorised medicine
- New drug approvals in Japan [br08318.html] > Drugs with new active ingredients
- New drug approvals in the USA, Europe and Japan [br08328.html] > Approval dates by FDA, EMA and PMDA
- Drug metabolizing enzymes and transporters [br08309.html] > Drug metabolizing enzymes

Comment:
- atypical antipsychotic
- Treatment of schizophrenia
- Therapeutic category: 1179
- ATC code: N05AE05
- Product: D04820<JP/US>

Cross-references:
- CAS: 367514-88-3
- PubChem: 47206606
- LigandBox: D04820
